Regulator: TLX1 (T cell leukemia homeobox 1)
Organism: Homo sapiens
Source: CollecTRI2
Regulator class: DNA-binding transcription factor
Content: signed links from curated resources and from text mining of abstracts (ExTRI2); counts in brackets are statements of an increase or a decrease

Activated targets (9):
- BCL2 (BCL2 apoptosis regulator): ExTRI2; PMID 30107177
- BPIFA2 (BPI fold containing family A member 2): ExTRI2; PMID 37837237
- CCNB1 (cyclin B1): ExTRI2; PMID 20846384
- DRGX (dorsal root ganglia homeobox): ExTRI2; PMID 12023301
- FHL1 (four and a half LIM domains 1): ExTRI2, TRRUST, NTNU Curated; PMID 18073142, 19250647
- GDNF (glial cell derived neurotrophic factor): GEREDB; PMID 17785448
- MYC (MYC proto-oncogene, bHLH transcription factor): ExTRI2, TRRUST (2 up, 0 down); PMID 20618946, 30107177
- NR4A3 (nuclear receptor subfamily 4 group A member 3): TRRUST; PMID 15384172
- TLX1 (T cell leukemia homeobox 1): Pavlidis2021; PMID 15944191

Repressed targets (8):
- ALDH1A1 (aldehyde dehydrogenase 1 family member A1): ExTRI2, TRRUST, GEREDB, NTNU Curated, DoRothEA_A (2 up, 4 down); PMID 18073142, 18082256, 9819390, 12586625, 16357834, 19250647
- ASCL1 (achaete-scute family bHLH transcription factor 1): ExTRI2; PMID 19250647
- ASNS (asparagine synthetase (glutamine-hydrolyzing)): ExTRI2; PMID 30659025
- CHEK1 (checkpoint kinase 1): GEREDB; PMID 20972433
- ERVW-1 (endogenous retrovirus group W member 1, envelope): ExTRI2; PMID 28674422
- MEIS1 (Meis homeobox 1): NTNU Curated; PMID 24548444
- PTPA (protein phosphatase 2 phosphatase activator): ExTRI2; PMID 15897879
- TRAJ60 (T cell receptor alpha joining 60 (pseudogene)): ExTRI2 (0 up, 2 down); PMID 22516263

Targets with no sign in the literature, given a positive sign by the database's default rules (4):
- ELOVL3 (ELOVL fatty acid elongase 3): ExTRI2; PMID 10473596
- KIT (KIT proto-oncogene, receptor tyrosine kinase): ExTRI2; PMID 17555447
- UBR1 (ubiquitin protein ligase E3 component n-recognin 1): ExTRI2; PMID 16862188
- VEGFC (vascular endothelial growth factor C): ExTRI2; PMID 17555447
